Reaction: Unknown + NH4(+) + H2O2 = spermine + O2 + H2O
Not balanced or not checked.
Compounds:
- Unknown (MNXM1104963; sabiorkM:7)
- NH4(+) (MNXM729302; chebi:28938), H4N, charge 1, SMILES [H][N+]([H])([H])[H]
- H2O2 (MNXM732620; chebi:16240), H2O2, charge 0, SMILES [H]OO[H]
- spermine (MNXM408; chebi:45725), C10H30N4, charge 4, SMILES [NH3+]CCC[NH2+]CCCC[NH2+]CCC[NH3+]
- O2 (MNXM735438; chebi:15379), O2, charge 0, SMILES O=O
- H2O (WATER; mnx:WATER), H2O, charge 0, SMILES [H]O[H]

The same reaction in each source database:
- SABIO-RK: H2O + O2 + Spermine = Unknown + NH3 + H2O2

Names: diamine oxidase
EC numbers: 1.4.3.22 (diamine oxidase)
Source identifiers: SABIO-RK 7222
MetaNetX MNXR133295
